Pathway figure: Regulatory mechanism of AIM2 in inflammatory response
Paper: The role of AIM2 in inflammation and tumors. Dalang Yu, et al. Front Immunol. 2024;15(NA). PMC11588630, F3
Possible Homo sapiens genes, matched automatically to the figure's text: MYC, MTOR, AIM2, XIAP, NLRC4, CXCL10, CXCR3, IRF1

Caption: Regulatory mechanism of AIM2 in inflammatory response. In the pro-inflammatory aspects: The AIM2 inflammasome activation leads to the secretion of IL-1β and IL-18, and activation of NLRC4 inflammasome and its downstream IRF1/NF-κB signaling pathway, playing a pro-inflammatory role. AIM2 mediates inflammatory response by enhancing the expression of XIAP and promoting the secretion of IFN-γ. AIM2 can also promote the differentiation of Tfh cells and Th17 cells to produce IL-21 and IL-17A to enhance inflammatory response. In the anti-inflammatory aspects: AIM2 suppresses inflammation by enhancing Treg cell stability and inducing pyroptosis
